Organism: Homo sapiens
Source: CollecTRI2
Regulator class: candidate transcription cofactor
Content: signed links from curated resources and from text mining of abstracts (ExTRI2); counts in brackets are statements of an increase or a decrease

Activated targets (4):
- ATR (ATR checkpoint kinase): ExTRI2; PMID 23684611
- CHEK1 (checkpoint kinase 1): ExTRI2 (4 up, 0 down); PMID 16501606, 16885023, 24923443
- FANCD2 (FA complementation group D2): ExTRI2; PMID 18029388
- TP53 (tumor protein p53): ExTRI2; PMID 10208430

Repressed targets (2):
- CDC42 (cell division cycle 42): ExTRI2 (1 up, 1 down); PMID 26246599
- ARHGEF1 (Rho guanine nucleotide exchange factor 1): ExTRI2; PMID 26246599

Regulator: RAD17 (RAD17 checkpoint clamp loader component)
